Organism: Schizosaccharomyces pombe 972h-

Components:
- mim2 (Mitochondrial import protein 2, UniProt G2TRP0)
- mim1 (Mitochondrial import protein 1, UniProt Q9C1W7)

Evidence: biological system reconstruction evidence based on orthology evidence used in manual assertion (ECO:0005544)
References: PMID 33138913

Complex: MIM mitochondrial import complex
Complex Portal accession: CPX-26566

Major translocase complex which orchestrates the insertion of precursors of multi-spanning alpha-helical proteins, both N-terminal (signal-anchored) or C-terminal (tail-anchored) anchored, into the mitochondrial outer membrane. Accept precursor proteins from the TOM70 receptor in the TOM40 mitochondrial outer membrane translocase core complex and also inserts single-spanning proteins that are imported in a Tom70-independent manner. Facilitates mitophagy through the loading of Atg43 (O13709) to the mitochondrial outer membrane.

Properties: Consists of multiple copies of MIM1 and one or two copies of MIM2

Gene Ontology: MIM complex (GO:0140595); protein insertion into mitochondrial outer membrane (GO:0045040)